Selenium metabolism in the liver
Selenoprotein P as an in vivo redox regulator: disorders related to its deficiency and excess. Yoshiro Saito. J Clin Biochem Nutr. 2020 Jan;66(1):1-7. PMC6983434, F3

Selenium metabolism in the liver. Diet-derived Se is used for Sec synthesis or excreted following methylation/glycosylation. Se in the Sec synthesis pathway is used for the synthesis of liver selenoproteins or SeP, which enter the systemic circulation. In addition, small Se-containing compounds bound to albumin and/or selenomethionine also enter the systemic circulation. High glucose and high lipid diets increase SeP mRNA and enhance the synthesis of SeP when enough Sec-tRNA[ser]sec is available.
